Caption: Whereas prokaryotic type galactolipids are issued from phosphatidate (PAP) synthesized in the chloroplast, formation of eukaryotic type galactolipids is dependent on the supply to the envelope of some PC derivatives formed in the ER: either diacylglycerol (DAGE) or phosphatidate (PAE). PAP converting PA to DAG is present in the envelope but only in the inner membrane. Altogether, a number of lipid transfers noted by dashed arrows are important to build plastid membranes. Under phosphate deprivation, DGDG formation is stimulated corresponding to activation or stimulation of a part of the galactolipid synthesis pathway indicated in red. Under these conditions, DGDG is transferred through membrane contact between chloroplast and mitochondria.
Paper: Chloroplast envelope membranes: a dynamic interface between plastids and the cytosol. Maryse A Block, et al. Photosynth Res. ;92(2):225-244. PMC2394710, F1
Pathway figure: Chloroplast envelope membranes: a dynamic interface between plastids and the cytosol
